2,3-dichloro-1-propanol
Rattus norvegicus, Comparative Toxicogenomics Database, MeSH C076159

Interactions in context:
- CYP2E1 protein affects the susceptibility to 2,3-dichloro-1-propanol (PMID 9129171)
